PI3K/Akt/mTOR pathway: A potential pharmacological target in COVID-19
The PI3K/Akt/mTOR pathway: A potential pharmacological target in COVID-19. Maria Sofia Basile, et al. Drug Discov Today. 2022 Mar;27(3):848-856. PMC8574122, F1

Schematic of the phosphatidylinositol 3-kinase/protein kinase B/mammalian target of rapamycin (PI3K/Akt/mTOR) pathway. mTOR forms two complexes (mTORC1 and mTORC2), which regulate each other, are sensitive to distinct stimuli, and regulate cytoskeletal remodeling, cell activation and motility, angiogenesis, metabolism, and autophagy. mTORC1 is sensitive to nutrients, whereas mTORC2 is regulated via PI3K and growth factor signaling. For definitions of abbreviations, please see the main text.

Candidate Homo sapiens genes, from OCR of the figure and alias matching: PTEN, PDK1, TSC2, TSC1, RHEB, MLST8, DEPTOR, SGK1
Candidate Mus musculus genes, from OCR of the figure and alias matching: Pten, Pdk1, Tsc2, Tsc1, Rheb, Mlst8, Mtor, Rictor, Deptor, Sgk1, ras
